tert-amyl alcohol desaturase
Rhea reaction RHEA:50368

Enzyme classification: EC 1.14.19.48, tert-amyl alcohol desaturase
Equation: 2-methylbutan-2-ol + NADPH + O2 + H(+) = 3-hydroxy-3-methylbut-1-ene + NADP(+) + 2 H2O
Left side:
- 2-methylbutan-2-ol: CHEBI:132750; formula C5H12O, charge 0; SMILES CCC(C)(C)O
- NADPH [NADPH(4−)]: CHEBI:57783; formula C21H26N7O17P3, charge -4; SMILES NC(=O)C1=CN([C@@H]2O[C@H](COP(=O)([O-])OP(=O)([O-])OC[C@H]3O[C@@H](n4cnc5c(N)ncnc54)[C@H](OP(=O)([O-])[O-])[C@@H]3O)[C@@H](O)[C@H]2O)C=CC1
- O2 [dioxygen]: CHEBI:15379; formula O2, charge 0; SMILES O=O
- H(+) [hydron]: CHEBI:15378; formula H, charge 1; SMILES [H+]
Right side:
- 3-hydroxy-3-methylbut-1-ene: CHEBI:132752; formula C5H10O, charge 0; SMILES C=CC(C)(C)O
- NADP(+) [NADP(3−)]: CHEBI:58349; formula C21H25N7O17P3, charge -3; SMILES NC(=O)c1ccc[n+]([C@@H]2O[C@H](COP(=O)([O-])OP(=O)([O-])OC[C@H]3O[C@@H](n4cnc5c(N)ncnc54)[C@H](OP(=O)([O-])[O-])[C@@H]3O)[C@@H](O)[C@H]2O)c1
- 2 x H2O [water]: CHEBI:15377; formula H2O, charge 0; SMILES O
Reaction SMILES (left to right): CCC(C)(C)O.NC(=O)C1=CN([C@@H]2O[C@H](COP(=O)([O-])OP(=O)([O-])OC[C@H]3O[C@@H](N4C=NC5=C4N=CN=C5N)[C@H](OP(=O)([O-])[O-])[C@@H]3O)[C@@H](O)[C@H]2O)C=CC1.O=O.[H+]>>C=CC(C)(C)O.NC(=O)C1=CC=C[N+]([C@@H]2O[C@H](COP(=O)([O-])OP(=O)([O-])OC[C@H]3O[C@@H](N4C=NC5=C4N=CN=C5N)[C@H](OP(=O)([O-])[O-])[C@@H]3O)[C@@H](O)[C@H]2O)=C1.[H]O[H].[H]O[H]
Status: approved, chemically balanced.
Cross-references: MetaCyc RXN-17619; KEGG R11477

Enzymes curated in Swiss-Prot (1 proteins, 1 organisms):
- Aquincola tertiaricarbonis: mdpJ, Tert-butanol monooxygenase / tert-amyl alcohol desaturase oxygenase subunit (G8FRC5; physiological direction left-to-right; experimental; PMID:22194447)

Literature: PMID:22194447, PMID:22752178
